MetaCyc pathway class: Benzoate Degradation

ModelSEED biochemistry holds 16 reactions in this class.

Broader classes: Aromatic Compound Degradation; Degradation/Utilization/Assimilation

Pathways whose reactions all fall in this class (8):
- 2-hydroxypenta-2,4-dienoate degradation (4 reactions)
- benzoate degradation I (aerobic) (2 reactions)
- benzoate degradation II (aerobic and anaerobic) (1 reactions)
- catechol degradation I (meta-cleavage pathway) (7 reactions)
- catechol degradation II (meta-cleavage pathway) (11 reactions)
- catechol degradation to 2-hydroxypentadienoate I (3 reactions)
- catechol degradation to 2-hydroxypentadienoate II (7 reactions)
- meta cleavage pathway of aromatic compounds (15 reactions)